Organism: Saccharomyces cerevisiae S288C
EC: 1.5.1.3

Reactions catalysed:
7,8-dihydrofolate monoglutamate + Hydrogen Ion + NADPH => NADP + Tetrahydrofolate
Dihydrofolic acid + NADP => Folic acid + NADPH + Hydrogen Ion
Dihydrofolic acid + NADPH + Hydrogen Ion => Tetrahydrofolic acid + NADP
Folic acid + 2 NADPH + 2 Hydrogen Ion => Tetrahydrofolic acid + 2 NADP

Function:
Key enzyme in folate metabolism. Catalyzes an essential reaction for de novo glycine and purine synthesis, and for DNA precursor synthesis (By similarity).

Enzyme or complex: dihydrofolate reductase (DFR1, UniProt P07807)